ASCC3: pathway-derived functional interactions
Reactome functional interaction network. Organism: Homo sapiens.

ASCC3 is functionally linked, without direction, to [same complex] ALKBH3, ASCC1, ASCC2.